Pathway figure: YY1 in EMT-mediated tumor drug resistance
Paper: Yin Yang 1 (YY1) as a Central Node in Drug Resistance Pathways: Potential for Combination Strategies in Cancer Therapy. Zhiyan Li, et al. Biomolecules. 2025 Aug;15(8). PMC12383853, F6
Text mining of the figure suggests these Homo sapiens genes: YY1, LINC00668, E2F3, CDH2, CDH1, IFFO1, METTL3, YTHDF2

Caption: Role of YY1 in EMT-mediated tumor drug resistance. YY1, acting as a downstream effector of the NF-κB/SNAIL pathway, represses RKIP expression to drive tumor epithelial–mesenchymal transition (EMT). Concurrently, the long non-coding RNA LINC00668 competitively binds to miR-532-5p to upregulate YY1, further enhancing EMT progression. Mechanistically, YY1 promotes tumor drug resistance via epigenetic regulation by recruiting HDAC5 to suppress IFFO1 for metastasis and cisplatin resistance. In addition, YY1 collaborates with E2F3 proteins to activate the expression of microtubule-related genes, thereby mediating drug resistance in tumors. This integrated network highlights YY1 as a key mediator linking EMT to therapeutic resistance. Arrows are used to show activation; arrows terminated with a bar represent inhibition
